Organism: Escherichia coli K-12 MG1655
Source: RegulonDB 14.5
Location: 2868893-2870274, reverse strand
Promoter sequences: the transcription start is the capital letter

Genes in order:
1. umpG (b2744): broad specificity 5'(3')-nucleotidase and polyphosphatase
2. pcm (b2743): protein-L-isoaspartate O-methyltransferase

Transcription units:
- umpG, pcm, from promoter surEp2 (sigma70), start -412 from umpG, sequence gatcgcaataaacggagtttttggttgtcggcagcccgcagtgcgttgtttaatcagattGttgctgagcgcctcaaaaaa. Strong evidence, PMID 7928962, 9785447, 9387229.

Operon: umpG-pcm
